Adenylosuccinate synthetase isozyme 2 (ADSS, UniProt P30520)

Organism: Homo sapiens
Cofactors: 2 Magnesium
EC: 6.3.4.4
Copies in the complex: 2

Function
Plays an important role in the de novo pathway and in the salvage pathway of purine nucleotide biosynthesis. Catalyzes the first committed step in the biosynthesis of AMP from IMP.

Reactions catalysed
Guanosine triphosphate + Inosinic acid + L-Aspartic acid <=> Guanosine diphosphate + Phosphate + Adenylsuccinic acid